The Choline/Ethanolaminephosphotransferase 1 (CEPT1) Family (TC 4.F.1)
============================================================

Transporter Classification Database family. Class 4: Group Translocators; subclass 4.F: .

These phosphotransfer enzymes catalyze both phosphatidylcholine (PC) and phosphatidylethanolamine (PE) biosynthesis from CDP-choline and CDP-ethanolamine, respectively, plus diglycerides, in a process coupled to transmembrane phospholipid transport to distribute phosphatidyl choline to the lumenal surface of the endoplasmic reticulum (Henneberry et al. 2000). The human CEPT1 uses diradylglycerols (diacylglycerols) as substrates, and the fatty acyl specificities of CEPT1 for these molecules in a mixed micellar assay have been studied (Wright and McMaster 2002). CEPT1 displayed an apparent Km of 36 microM for CDP-choline and 4.2 mol% for di-18:1 DAG with a Vmax of 14.3 nmol/min/mg. When CDP-ethanolamine was used as substrate, the apparent Km was 98 microM for CDP-ethanolamine and 4.3 mol% for di-18:1 DAG with a Vmax of 8.2 nmol/min/mg. The preferred diradylglycerol substrates used by CEPT1 with CDP-choline as the phosphobase donor were di-18:1 DAG, di-16:1 DAG, and 16:0/18:1 DAG. When CDP-ethanolamine was used as the phosphobase donor, 16:0/18:1 DAG, di-18:1 DAG, and di-16:1 DAG were the preferred substrates. The mixed micelle assay allowed the lipid activation of CEPT to be measured, and both the cholinephosphotransferase and ethanolaminephosphotransferase activities displayed the unusual property of product activation. The protein kinase C inhibitor chelerythrine and the human DAG kinase inhibitor R59949 both inhibited CEPT1 activity with IC50 values of 40 microM (Wright and McMaster 2002).